ZDB-PUB-181127-81 ppargc1a in nephron segmentation
GO-CAM causal activity model. Organism: Danio rerio.

Steps, upstream to downstream:
1. activity of ppargc1a [PMID 30475208]
   is causally upstream of or within step 2 (tbx2b activity) [PMID 30475208]

2. activity of tbx2b [PMID 27840199]
   is causally upstream of or within late distal convoluted tubule development [PMID 27840199, PMID 30475208]

3. activity of ppargc1a [PMID 30475208]
   is causally upstream of or within, negative effect (-) step 4 (sim1a activity) [PMID 30475208]

4. activity of sim1a [PMID 30475208]
   is causally upstream of or within proximal straight tubule development [PMID 30475208]

Gene products: ppargc1a, sim1a, tbx2b